Text mining of the figure suggests these Homo sapiens genes: CSF1, MMP9, CCL13, TP73, SPP1, CD44, JAK2

Caption: The tumor cells of EBV-positive NPC secrete large amounts of chemokine CCL5, which recruits mononuclear macrophages. These cells then secrete interleukin 10 (IL-10) and colony stimulating factor 1 (CSF1) to induce the polarization of tumor-infiltrating macrophages into tumor-promoting M2-TAMs, thereby inhibiting CD8 + T cells. Additionally, the EBV-encoded cleavage gene ZTA can attract more monocytes into the tumor microenvironment by upregulating the expression of chemokine ligand 1 (CXCL1), granulocyte-macrophage colony-stimulating factor (GM-CSF), and interleukin-8 (IL-8). EBV also remodels and polarizes tumor-associated macrophages (TAMs) through its encoded proteins and non-coding RNAs. Regarding the regulation of EBV on M2-type TAMs, the EBV cleavage protein BRRF2 is packaged into extracellular vesicles (EVs), and BRRF2 activates the cyclic GMP-AMP synthase-interferon gene stimulator signaling pathway (cGAS-STING), interfering with the interaction between cyclic GMP-AMP synthase (cGAS) and dsDNA, and regulating the expression of P53-dependent apoptotic regulator (TP73) in in vitro co-culture experiments with EBV-infected NPC cells. It was observed that the proportion of M1-type TAMs decreased, while the proportion of M2-type TAMs significantly increased. EBV upregulates the expression of the secreted phosphoprotein 1 (SPP1) gene, activating the cell adhesion molecule 44/Janus kinase 2/signal transducer and activator of transcription 3 (CD44/JAK2/STAT3) signaling axis, greatly promoting the development of M2 + TAMs, participating in angiogenesis and promoting tumor cells
Paper: Research progress on the mechanisms of EB virus reshaping the immune microenvironment in nasopharyngeal carcinoma. Liu Yudie, et al. Clin Exp Med. 2026 Apr 2;26(1). PMC13199187, F3
Pathway figure: Tumor cells of EBV-positive NPC secrete large amounts of chemokine CCL5, which recruits mononuclear macrophages
